3-oxo-(8Z,11Z)-tetradecadienoyl-CoA + CoA = (6Z,9Z)-dodecadienoyl-CoA + acetyl-CoA
Rhea reaction RHEA:84703

Left side:
- 3-oxo-(8Z,11Z)-tetradecadienoyl-CoA [3-oxo-(8Z,11Z)-tetradecadienoyl-CoA(4−)]: CHEBI:233803; formula C35H52N7O18P3S, charge -4; SMILES CC/C=C\C/C=C\CCCCC(=O)CC(=O)SCCNC(=O)CCNC(=O)[C@H](O)C(C)(C)COP(=O)([O-])OP(=O)([O-])OC[C@H]1O[C@@H](n2cnc3c(N)ncnc32)[C@H](O)[C@@H]1OP(=O)([O-])[O-]
- CoA [coenzyme A(4−)]: CHEBI:57287; formula C21H32N7O16P3S, charge -4; SMILES CC(C)(COP(=O)([O-])OP(=O)([O-])OC[C@H]1O[C@@H](n2cnc3c(N)ncnc32)[C@H](O)[C@@H]1OP(=O)([O-])[O-])[C@@H](O)C(=O)NCCC(=O)NCCS
Right side:
- (6Z,9Z)-dodecadienoyl-CoA [(6Z,9Z)-dodecadienoyl-CoA(4−)]: CHEBI:233810; formula C33H50N7O17P3S, charge -4; SMILES CC/C=C\C/C=C\CCCCC(=O)SCCNC(=O)CCNC(=O)[C@H](O)C(C)(C)COP(=O)([O-])OP(=O)([O-])OC[C@H]1O[C@@H](n2cnc3c(N)ncnc32)[C@H](O)[C@@H]1OP(=O)([O-])[O-]
- acetyl-CoA [acetyl-CoA(4−)]: CHEBI:57288; formula C23H34N7O17P3S, charge -4; SMILES CC(=O)SCCNC(=O)CCNC(=O)[C@H](O)C(C)(C)COP(=O)([O-])OP(=O)([O-])OC[C@H]1O[C@@H](n2cnc3c(N)ncnc32)[C@H](O)[C@@H]1OP(=O)([O-])[O-]
Reaction SMILES (left to right): CC/C=C\C/C=C\CCCCC(=O)CC(=O)SCCNC(=O)CCNC(=O)[C@H](O)C(C)(C)COP(=O)([O-])OP(=O)([O-])OC[C@H]1O[C@@H](N2C=NC3=C2N=CN=C3N)[C@H](O)[C@@H]1OP(=O)([O-])[O-].CC(C)(COP(=O)([O-])OP(=O)([O-])OC[C@H]1O[C@@H](N2C=NC3=C2N=CN=C3N)[C@H](O)[C@@H]1OP(=O)([O-])[O-])[C@@H](O)C(=O)NCCC(=O)NCCS>>CC/C=C\C/C=C\CCCCC(=O)SCCNC(=O)CCNC(=O)[C@H](O)C(C)(C)COP(=O)([O-])OP(=O)([O-])OC[C@H]1O[C@@H](N2C=NC3=C2N=CN=C3N)[C@H](O)[C@@H]1OP(=O)([O-])[O-].CC(=O)SCCNC(=O)CCNC(=O)[C@H](O)C(C)(C)COP(=O)([O-])OP(=O)([O-])OC[C@H]1O[C@@H](N2C=NC3=C2N=CN=C3N)[C@H](O)[C@@H]1OP(=O)([O-])[O-]
Status: preliminary, chemically balanced.
Gene Ontology function: GO:0003988 acetyl-CoA C-acyltransferase activity
Comment: Inferred from experimental evidence in parent RHEA:78899.
Specific form of: a long-chain fatty acyl-CoA + acetyl-CoA = a long-chain 3-oxo-fatty acyl-CoA + CoA (RHEA:78899)

Enzymes curated in Swiss-Prot (11 proteins, 6 organisms):
- Bos taurus (Bovine): HADHB, Trifunctional enzyme subunit beta, mitochondrial (O46629; physiological direction left-to-right; by similarity)
- Homo sapiens (Human): ACAA1, 3-ketoacyl-CoA thiolase, peroxisomal (P09110; physiological direction left-to-right; curator inference; PMID:2882519); HADHB, Trifunctional enzyme subunit beta, mitochondrial (P55084; physiological direction left-to-right; curator inference; PMID:1550553, PMID:38372965)
- Macaca fascicularis (Crab-eating macaque) (Cynomolgus monkey): HADHB, Trifunctional enzyme subunit beta, mitochondrial (Q8HXX4; physiological direction left-to-right; by similarity)
- Mus musculus (Mouse): Acaa1b, 3-ketoacyl-CoA thiolase B, peroxisomal (Q8VCH0; physiological direction left-to-right; by similarity); Acaa1a, 3-ketoacyl-CoA thiolase A, peroxisomal (Q921H8; physiological direction left-to-right; by similarity); Hadhb, Trifunctional enzyme subunit beta, mitochondrial (Q99JY0; physiological direction left-to-right; by similarity)
- Pan troglodytes (Chimpanzee): HADHB, Trifunctional enzyme subunit beta, mitochondrial (Q5R1W7; physiological direction left-to-right; by similarity)
- Rattus norvegicus (Rat): Acaa1b, 3-ketoacyl-CoA thiolase B, peroxisomal (P07871; physiological direction left-to-right; by similarity); Acaa1a, 3-ketoacyl-CoA thiolase A, peroxisomal (P21775; physiological direction left-to-right; by similarity); Hadhb, Trifunctional enzyme subunit beta, mitochondrial (Q60587; physiological direction left-to-right; by similarity)

Literature: PMID:26474213, PMID:35951481
